Acid ceramidase (gene ASAH1, UniProt Q17QB3, BMDBP00129)

Organism: Bos taurus
Type: enzyme
EC: 3.5.1.23, 3.5.1.-
General function: Involved in ceramidase activity
Specific function: Hydrolyzes the sphingolipid ceramide into sphingosine and free fatty acid.

Associated metabolites:
Sphingosine; Ceramide (d18:1/12:0); Ceramide (d18:1/9Z-18:1); Ceramide (d18:1/16:0); Ceramide (d18:1/18:0); Ceramide (d18:1/20:0); Ceramide (d18:1/22:0); Ceramide (d18:1/24:1(15Z)); Ceramide (d18:1/26:1(17Z)); Ceramide (d18:1/26:0); Ceramide (d18:1/24:0); Ceramide (d18:1/25:0)